Organism: Bos taurus
Type: enzyme
EC: 3.1.3.16, 3.1.3.74
General function: Carbohydrate transport and metabolism
Specific function: Protein serine phosphatase that dephosphorylates 'Ser-3' in cofilin and probably also dephosphorylates phospho-serine residues in DSTN. Regulates cofilin-dependent actin cytoskeleton reorganization. Required for normal progress through mitosis and normal cytokinesis. Does not dephosphorylate phospho-threonines in LIMK1. Does not dephosphorylate peptides containing phospho-tyrosine (PubMed:15580268). Pyridoxal phosphate (PLP) phosphatase, which also catalyzes the dephosphorylation of pyridoxine 5'-phosphate (PNP) and pyridoxamine 5'-phosphate (PMP), with order of substrate preference PLP > PNP > PMP (By similarity).

Reactions
Pyridoxine 5'-phosphate + Water => Pyridoxine + Hydrogen phosphate
Pyridoxal 5'-phosphate + Water => Pyridoxal + Hydrogen phosphate

Associated metabolites
Magnesium; Pyridoxal 5'-phosphate

Pathways
Vitamin B6 Metabolism (SMP0087240)

Protein: Pyridoxal phosphate phosphatase (gene PDXP, UniProt Q3ZBF9, BMDBP00216)